GRINA (Homo sapiens): relations recorded in Comparative Toxicogenomics Database
This database curates links between chemicals and genes. Its gene-to-gene pairs are inferred by rule, often only because both genes are linked to the same chemical, so the cited papers may not show a direct effect.

GRINA has its expression controlled by INS [PMID 28628672]; NOG [PMID 27188386].
GRINA is affected by 17beta-estradiol [PMID 23019147]; 3-isobutyl-1-methyl-7H-xanthine [PMID 28628672]; 5-fluorouracil [PMID 16584549]; Lactic Acid [PMID 30851411]; N(alpha)-methyl-L-tryptophan [PMID 31054353]; Resveratrol [PMID 17257620]; Selenium [PMID 19244175]; Vitamin E [PMID 19244175]; aflatoxin B1 [PMID 20106945]; all-trans-retinoic acid [PMID 15498508, 33167477]; alpha phellandrene [PMID 25075043]; aristolochic acid A [PMID 33212167]; atrazine [PMID 22378314]; benzo[a]pyrene [PMID 20106945, 27901495, 32234424]; beta-naphthoflavone [PMID 32858204]; bisphenol A [PMID 21786754, 30903817, 31601247]; bisphenol F [PMID 28628672]; cisplatin [PMID 27594783]; cyclosporin A [PMID 20106945]; dexamethasone [PMID 28628672]; diethylstilbestrol [PMID 36621641]; dorsomorphin [PMID 27188386]; fulvestrant [PMID 31601247]; indometacin [PMID 28628672]; ketoconazole [PMID 36621641].
GRINA is affected by paracetamol [PMID 22230336]; pinostrobin [PMID 37777166]; sunitinib [PMID 31533062]; tamibarotene [PMID 15498508, 17229644]; valproic acid [PMID 26272509, 27188386, 29154799].